Pathway figure: Reciprocal Regulation of Hippo and WBP2 Signalling—Implications in Cancer Therapy
Paper: Reciprocal Regulation of Hippo and WBP2 Signalling—Implications in Cancer Therapy. Yvonne Xinyi Lim, et al. Cells. 2021 Nov;10(11):3130. PMC8625973, F1
Possible Homo sapiens genes, matched automatically to the figure's text: NF2, ITCH, RUNX3, SAV1, MST1, LATS1, LATS2, RHOA, VASP, AMOT
Possible Mus musculus genes, matched automatically to the figure's text: Nf2, Itch, Runx3, Sav1, Mst1, Lats1, Lats2, Rhoa, Vasp, Amot

Caption: Schematic diagram of the Hippo signalling pathway. The canonical core kinase cassette is composed of the kinases MST1/2 and LATS1/2, the adaptor proteins MOB1 and SAV and the transcriptional co-factors YAP and TAZ. MST1/2 phosphorylates LATS1/2, that in turn phosphorylates and inactivates YAP. Phosphorylated YAP is sequestered by the 14-3-3 protein in the cytoplasm and degraded via proteasome facilitated by the SCFβTRCP E3 ligase. Other non-canonical regulators have been discovered to modulate the Hippo pathway core. The KIBRA–NF2–FERM complex and TOAK has been identified to play an activating role on MST1/2. WWC is an adaptor protein that binds and activates LATS while MAP4K may phosphorylate LATS directly. ITCH is a E3 ligase that promotes ubiquitination and proteasomal degradation of the LATS. AMOT directly binds to YAP/TAZ to promote YAP/TAZ cytoplasmic sequestration and phosphorylation. Integrin signalling is another non-canonical pathway that activates YAP through FAK/RhoA and VASP. Additionally, VASP can stabilise YAP/TAZ by inducing its dephosphorylation. YAP/TAZ associates with transcription factors such as TEAD and SMAD in the nucleus where they initiate gene transcription. Activity of the YAP/TAZ–TEAD complex in the nucleus may be inhibited by its binding with RUNX3. Created with BioRender.com.
